AACS (acetoacetyl-CoA synthetase)
Signalling relations curated in SPIKE. Organism: Homo sapiens.

- Upstream: MIR122 inhibits (-) AACS. Luciferase activity assay [Tsai 2009, PMID 19296470]